Pathway: gluconeogenesis
Organism: Persephonella marina (strain DSM 14350 / EX-H1)

Class: Carbohydrate biosynthesis

Member: Fructose-1,6-bisphosphatase class 1, gene fbp (PERMA_0268), UniProt C0QTP7, EC 3.1.3.11
  beta-D-fructose 1,6-bisphosphate + H2O = beta-D-fructose 6-phosphate + phosphate [RHEA:11064]
  Cofactors: Mg(2+)
  Location: Cytoplasm
  Evidence for the pathway: by sequence model
